Category: MHC peptide exporter (TC 3.A.1.209)
Organism: Homo sapiens
Source: UniProt family, subfamily

Members (3):
ABCB9, TAP1, TAP2